MAGEA1 (MAGE family member A1)
Homo sapiens, CollecTRI2

Regulator class: candidate transcription cofactor
Content: signed links from curated resources and from text mining of abstracts (ExTRI2); counts in brackets are statements of an increase or a decrease

Activated targets (2):
- CD40 (CD40 molecule): ExTRI2; PMID 33793799
- JUN (Jun proto-oncogene, AP-1 transcription factor subunit): ExTRI2 (2 up, 0 down); PMID 27045082

Repressed targets (2):
- CTCFL (CCCTC-binding factor like): ExTRI2; PMID 30498011
- NOTCH1 (notch receptor 1): ExTRI2; PMID 15316101

Targets with no sign in the literature, given a positive sign by the database's default rules (1):
- PLAU (plasminogen activator, urokinase): ExTRI2; PMID 9121149
